Pathway figure: Nrf2/Keap1/ARE pathway in T2DM
Paper: A Review on Oxidative Stress, Diabetic Complications, and the Roles of Honey Polyphenols. Visweswara Rao Pasupuleti, et al. Oxid Med Cell Longev. 2020;2020:8878172. PMC7704201, F3
Candidate Homo sapiens genes, from OCR of the figure and alias matching: GSTA2, KEAP1, CUL3, MAF
Candidate Mus musculus genes, from OCR of the figure and alias matching: Gsta2, Keap1, Cul3, Maf, 106821731

Caption: The Nrf2/Keap1/ARE pathway in T2DM. (a) Under diabetic conditions, the Nrf2 transcription factor is covalently bonded to cysteine residues on its native repressor Keap1 in the cytoplasm, which results in the (1) constitutive ubiquitination and degradation of Nrf2 in the proteasome and (2) inhibition of the antioxidant response. (b) During a stressful condition of electrophilic or oxidative stress, cysteine residues on Keap1 are modified, resulting in the stabilization and translocation of Nrf2 into the nucleus where it can bind to the promoter region of ARE and initiate the transcription of various cytoprotective enzymes which can promote cellular survival through a variety of mechanisms including the upregulation of antioxidant function, inflammatory inhibition, and the transport of toxic metabolites. These cellular adaptations have been shown to improve a wide array of tissue damage underlying the pathogenesis and progression of diabetes. There are three major mechanisms of Nrf2 induction by small molecule activators: (1) upstream kinases such as AKT and ERK, which phosphorylate Nrf2 at specific sites, favoring its release by Keap1 and nuclear translocation; (2) modification of Keap1 cysteine residues, which disrupts the Nrf2-Keap1 complex, favoring dissociation of Nrf2 and subsequent nuclear translocation; (3) inhibition of Nrf2 ubiquitination by Keap1 and degradation by the proteasome augments Nrf2 availability, thus favoring nuclear translocation of Nrf2. Ub: ubiquitination; P: phosphorylation.
